EC 2.4.1.258: dolichyl-P-Man:Man5GlcNAc2-PP-dolichol alpha-1,3-mannosyltransferase (BRENDA)
Synonyms: Alg3, Alg3p, AtALG3, Dol-P-Man:Man5GlcNAc2-PP-Dol alpha1,3-mannosyl transferase, Dol-P-Man:Man5GlcNAc2-PP-Dol mannosyltransferase, dolichyl-P-Man:Man(5)GlcNAc(2)-PP-dolichyl mannosyltransferase, Not56-like protein, PpAlg3 alpha-1,3-mannosyl transferase, TbALG3
KEGG pathways: N-Glycan biosynthesis; Various types of N-glycan biosynthesis
MetaCyc pathways: protein N-glycosylation initial phase (eukaryotic)
BRENDA pathways: dolichyl-diphosphooligosaccharide biosynthesis

Cipollo, J.F.; Trimble, R.B. The accumulation of Man6GlcNAc2-PP-dolichol in the Saccharomyces cerevisiae deltaalg9 mutant reveals a regulatory role for the Alg3p alpha1,3-Man middle-arm addition in downstream oligosaccharide-lipid and glycoprotein glycan processing (2000), J. Biol. Chem., 275, 4267-4277.
Organisms: Saccharomyces cerevisiae, Saccharomyces cerevisiae A
Protein: ALG3 (P38179) (ALG3 (P38179): A; ALG3 (P38179): haploid strain yg414, Alg3p and MNN1) [Saccharomyces cerevisiae]; ALG3 (P38179) (A) [Saccharomyces cerevisiae A]
Natural substrates and products: dolichyl beta-D-mannosyl phosphate + D-Man-alpha-(1->2)-D-Man-alpha-(1->2)-D-Man-alpha-(1->3)-[D-Man-alpha-(1->6)]-D-Man-beta-(1->4)-D-GlcNAc-beta-(1->4)-D-GlcNAc-diphosphodolichol -> D-Man-alpha-(1->2)-D-Man-alpha-(1->2)-D-Man-alpha-(1->3)-[D-Man-alpha-(1->3)-D-Man-alpha-(1->6)]-D-Man-beta-(1->4)-D-GlcNAc-beta-(1->4)-D-GlcNAc-diphosphodolichol + dolichyl phosphate (regulatory role for the Alg3p-dependent alpha1,3-linked Man in subsequent oligosaccharide-lipid and glycoprotein glycan maturation. The presence of this Man appears to provide structural information potentiating the downstream action of the endoplasmic reticulum glucosyltransferases Alg6p, Alg8p and Alg10p, glucosidases Gls1p and Gls2p, and the Golgi Och1p outerchain alpha1,6-Man branch-initiating mannosyltransferase) [Saccharomyces cerevisiae]; regulatory role for the Alg3p-dependent alpha-1,3-linked Man in subsequent oligosaccharide-lipid and glycoprotein glycan maturation, it provides structural information that potentiates the Alg6p, Alg8p and Alg10p ER glucosyltransferases and Gls1p and Gls2p trimming glucosidases [Saccharomyces cerevisiae, Saccharomyces cerevisiae A]
Substrates and products: dolichyl beta-D-mannosyl phosphate + D-Man-alpha-(1->2)-D-Man-alpha-(1->2)-D-Man-alpha-(1->3)-[D-Man-alpha-(1->6)]-D-Man-beta-(1->4)-D-GlcNAc-beta-(1->4)-D-GlcNAc-diphosphodolichol -> D-Man-alpha-(1->2)-D-Man-alpha-(1->2)-D-Man-alpha-(1->3)-[D-Man-alpha-(1->3)-D-Man-alpha-(1->6)]-D-Man-beta-(1->4)-D-GlcNAc-beta-(1->4)-D-GlcNAc-diphosphodolichol + dolichyl phosphate [Saccharomyces cerevisiae]; GDP-alpha-D-mannose + Manalpha(1-2)Manalpha(1-2)Manalpha(1-3)(Manalpha(1-6))Manbeta(1-4)GlcNAcbeta(1-4)GlcNAc-PP-dolichol -> GDP + Manalpha(1-2)Manalpha(1-2)Manalpha(1-3)(Manalpha(1-3)Manalpha(1-6))Manbeta(1-4)GlcNAcbeta(1-4)GlcNAc-PP-dolichol (cytosolic alg3 Man5GlcNAc2 precursor; product: product of the Alg3p step) [Saccharomyces cerevisiae, Saccharomyces cerevisiae A]; MNN1 encoded enzyme adds at least the penultimate alpha-1,3-linked Man of the terminal Manalpha(1-3)Manalpha(1-3)-disaccharide on O-linked glycans [Saccharomyces cerevisiae, Saccharomyces cerevisiae A]
Function: physiological function (regulatory role for the Alg3p-dependent alpha1,3-linked Man in subsequent oligosaccharide-lipid and glycoprotein glycan maturation. The presence of this Man appears to provide structural information potentiating the downstream action of the endoplasmic reticulum glucosyltransferases Alg6p, Alg8p and Alg10p, glucosidases Gls1p and Gls2p, and the Golgi Och1p outerchain alpha1,6-Man branch-initiating mannosyltransferase) [Saccharomyces cerevisiae]
Temperature optimum: 27 °C (assay at) [Saccharomyces cerevisiae]
Cloning: alg3 encodes enzyme responsible for the alpha-1,3-Man middle-arm addition, MNN1 encoded enzyme adds at least the penultimate alpha-1,3-linked Man of the terminal Manalpha(1-3)Manalpha(1-3)-disaccharide on O-linked glycans [Saccharomyces cerevisiae]
Names used: Alg3p [Saccharomyces cerevisiae]

Verostek, M.F.; Atkinson, P.H.; Trimble, R.B. Structure of Saccharomyces cerevisiae alg3,sec18 mutant oligosaccharides (1991), J. Biol. Chem., 266, 5547-5551.
Organisms: Saccharomyces cerevisiae, Saccharomyces cerevisiae A
Protein: ALG3 (P38179) (ALG3 (P38179): A) [Saccharomyces cerevisiae]; ALG3 (P38179) (A) [Saccharomyces cerevisiae A]
Natural substrates and products: involved in oligosaccharide-lipid synthesis [Saccharomyces cerevisiae, Saccharomyces cerevisiae A]
Substrates and products: GDP-alpha-D-mannose + Manalpha(1-2)Manalpha(1-2)Manalpha(1-3)(Manalpha(1-6))Manbeta(1-4)GlcNAcbeta(1-4)GlcNAc-PP-dolichol -> GDP + Manalpha(1-2)Manalpha(1-2)Manalpha(1-3)(Manalpha(1-3)Manalpha(1-6))Manbeta(1-4)GlcNAcbeta(1-4)GlcNAc-PP-dolichol (alg3 Man5GlcNAc2 precursor) [Saccharomyces cerevisiae, Saccharomyces cerevisiae A]
Function: malfunction (alg3 yeast accumulates Man5GlcNAc2-P-P-dolichol due to a defective alphal,3-mannosyltransferase required for the next step in oligosaccharide-lipid elongation) [Saccharomyces cerevisiae]
Variants: alg3 mutant [Saccharomyces cerevisiae]

Sharma, C.B.; Knauer, R.; Lehle, L. Biosynthesis of lipid-linked oligosaccharides in yeast: the ALG3 gene encodes the Dol-P-Man:Man5GlcNAc2-PP-Dol mannosyltransferase (2001), Biol. Chem., 382, 321-328.
Organisms: Saccharomyces cerevisiae
Protein: ALG3 (P38179)
Natural substrates and products: dolichyl beta-D-mannosyl phosphate + D-Man-alpha-(1->2)-D-Man-alpha-(1->2)-D-Man-alpha-(1->3)-[D-Man-alpha-(1->6)]-D-Man-beta-(1->4)-D-GlcNAc-beta-(1->4)-D-GlcNAc-diphosphodolichol -> D-Man-alpha-(1->2)-D-Man-alpha-(1->2)-D-Man-alpha-(1->3)-[D-Man-alpha-(1->3)-D-Man-alpha-(1->6)]-D-Man-beta-(1->4)-D-GlcNAc-beta-(1->4)-D-GlcNAc-diphosphodolichol + dolichyl phosphate (the formation of N-glycosidic linkages of glycoproteins involves the ordered assembly of the common Glc3Man9GlcNAc2 core-oligosaccharide on the lipid carrier dolichyl diphosphate. Early mannosylation steps occur on the cytoplasmic side of the endoplasmic reticulum with GDP-Man as donor, the final reactions from Man5GlcNAc2-PP-Dol to Man9Glc-NAc2-PP-Dol on the lumenal side use dolichyl beta-D-mannosyl phosphate. Alg3p is not required for elongation of D-Man-alpha-(1->2)-D-Man-alpha-(1->2)-D-Man-alpha-(1->3)-[D-Man-alpha-(1->3)-D-Man-alpha-(1->6)]-D-Man-beta-(1->4)-D-GlcNAc-beta-(1->4)-D-GlcNAc-diphosphodolichol)
Substrates and products: dolichyl beta-D-mannosyl phosphate + D-Man-alpha-(1->2)-D-Man-alpha-(1->2)-D-Man-alpha-(1->3)-[D-Man-alpha-(1->6)]-D-Man-beta-(1->4)-D-GlcNAc-beta-(1->4)-D-GlcNAc-diphosphodolichol -> D-Man-alpha-(1->2)-D-Man-alpha-(1->2)-D-Man-alpha-(1->3)-[D-Man-alpha-(1->3)-D-Man-alpha-(1->6)]-D-Man-beta-(1->4)-D-GlcNAc-beta-(1->4)-D-GlcNAc-diphosphodolichol + dolichyl phosphate (extension does not occur when the acceptor was added as a free Man5GlcNAc2 oligosaccharide or when GDP-Man is used as mannosyl donor)
Metals and ions: is independent of metal ions
Function: malfunction (the alg3 mutant accumulates D-Man-alpha-(1->2)-D-Man-alpha-(1->2)-D-Man-alpha-(1->3)-[D-Man-alpha-(1->6)]-D-Man-beta-(1->4)-D-GlcNAc-beta-(1->4)-D-GlcNAc-diphosphodolichol); physiological function (the formation of N-glycosidic linkages of glycoproteins involves the ordered assembly of the common Glc3Man9GlcNAc2 core-oligosaccharide on the lipid carrier dolichyl diphosphate. Early mannosylation steps occur on the cytoplasmic side of the endoplasmic reticulum with GDP-Man as donor, the final reactions from Man5GlcNAc2-PP-Dol to Man9Glc-NAc2-PP-Dol on the lumenal side use dolichyl beta-D-mannosyl phosphate)
Localisation: membrane
Subunits: x * 45000, SDS-PAGE
Molecular weight: 45000 Da (x * 45000, SDS-PAGE)
pH optimum: 6.5 (assay at)
Temperature optimum: 25 °C (assay at)
Names used: Alg3; Dol-P-Man:Man5GlcNAc2-PP-Dol mannosyltransferase

Körner, C.; Knauer, R.; Stephani, U.; Marquardt, T.; Lehle, L.; von Figura, K. Carbohydrate deficient glycoprotein syndrome type IV: deficiency of dolichyl-P-Man:Man(5)GlcNAc(2)-PP-dolichyl mannosyltransferase (1999), EMBO J., 18, 6816-6822.
Organisms: Homo sapiens
Protein: ALG3 (Q92685)
Function: malfunction (type IV of the carbohydrate deficient glycoprotein syndromes (CDGS) is characterized by microcephaly, severe epilepsy, minimal psychomotor development and partial deficiency of sialic acids in serum glycoproteins. The molecular defect in the index patient is a missense mutation in the gene encoding the mannosyltransferase that transfers mannose from dolichyl-phosphate mannose on to the lipid-linked oligosaccharide (LLO) intermediate Man(5)GlcNAc(2)-PP-dolichol. The defect results in the accumulation of the LLO intermediate and, due to its leaky nature, a residual formation of full-length LLOs. N-glycosylation is abnormal because of the transfer of truncated oligosaccharides in addition to that of full-length oligosaccharides and because of the incomplete utilization of N-glycosylation sites)
Variants: G118D (missense mutation in patients with type IV of the carbohydrate deficient glycoprotein syndromes, characterized by microcephaly, severe epilepsy, minimal psychomotor development and partial deficiency of sialic acids in serum glycoproteins)
pH optimum: 6.5 (assay at)
Temperature optimum: 25 °C (assay at)
Names used: Dol-P-Man:Man5GlcNAc2-PP-Dol mannosyltransferase; dolichyl-P-Man:Man(5)GlcNAc(2)-PP-dolichyl mannosyltransferase; Not56-like protein

Davidson, R.C.; Nett, J.H.; Renfer, E.; Li, H.; Stadheim, T.A.; Miller, B.J.; Miele, R.G.; Hamilton, S.R.; Choi, B.K.; Mitchell, T.I., Wildt, S. Functional analysis of the ALG3 gene encoding the Dol-P-Man:Man5GlcNAc2-PP-Dol mannosyltransferase enzyme of P. pastoris (2004), Glycobiology, 14, 399-407.
Organisms: Komagataella pastoris
Protein: ALG3 (Q6DNA2)
Function: malfunction (deletion of this gene in an och1 mutant background results in the secretion of glycoproteins with a Man5GlcNAc2 structure)
Subunits: x * 53029, calculated from sequence
Molecular weight: 53029 Da (x * 53029, calculated from sequence); 53030 Da (calculated from sequence)
Names used: Dol-P-Man:Man5GlcNAc2-PP-Dol mannosyltransferase; PpAlg3 alpha-1,3-mannosyl transferase

Manthri, S.; Güther, M.L.; Izquierdo, L.; Acosta-Serrano, A.; Ferguson, M.A. Deletion of the TbALG3 gene demonstrates site-specific N-glycosylation and N-glycan processing in Trypanosoma brucei (2008), Glycobiology, 18, 367-383.
Organisms: Trypanosoma brucei
Protein: ALG3 (A8E112)
Function: malfunction (procyclic and bloodstream form null mutants of TbALG3 grow with normal kinetics, remain infectious to mice and tsetse flies, respectively, and have normal morphology. Both forms display aberrant N-glycosylation of their major surface glycoproteins, procylcin, and variant surface glycoprotein, respectively. The largest Dol-PP-linked oligosaccharide made by the TbALG3 null mutant is a biantennary Man5GlcNAc2 species)
Subunits: ? * 46701, calculated from sequence
Molecular weight: 46700 Da (calculated from sequence); 46701 Da (? * 46701, calculated from sequence)
Names used: TbALG3

Kajiura, H.; Seki, T.; Fujiyama, K. Arabidopsis thaliana ALG3 mutant synthesizes immature oligosaccharides in the ER and accumulates unique N-glycans (2010), Glycobiology, 20, 736-751.
Organisms: Arabidopsis thaliana
Protein: ALG3 (O82244)
Natural substrates and products: dolichyl beta-D-mannosyl phosphate + D-Man-alpha-(1->2)-D-Man-alpha-(1->2)-D-Man-alpha-(1->3)-[D-Man-alpha-(1->6)]-D-Man-beta-(1->4)-D-GlcNAc-beta-(1->4)-D-GlcNAc-diphosphodolichol -> D-Man-alpha-(1->2)-D-Man-alpha-(1->2)-D-Man-alpha-(1->3)-[D-Man-alpha-(1->3)-D-Man-alpha-(1->6)]-D-Man-beta-(1->4)-D-GlcNAc-beta-(1->4)-D-GlcNAc-diphosphodolichol + dolichyl phosphate (the core oligosaccharide Glc3Man9GlcNAc2 is assembled by a series of membrane-bound glycosyltransferases as the lipid carrier dolichylpyrophosphate-linked glycan in the endoplasmic reticulum (ER). The first step of this assembly pathway on the ER luminal side is mediated by ALG3. AtALG3 is a critical factor for mature N-glycosylation of proteins, but not essential for cell viability and growth in Arabidopsis)
Substrates and products: dolichyl beta-D-mannosyl phosphate + D-Man-alpha-(1->2)-D-Man-alpha-(1->2)-D-Man-alpha-(1->3)-[D-Man-alpha-(1->6)]-D-Man-beta-(1->4)-D-GlcNAc-beta-(1->4)-D-GlcNAc-diphosphodolichol -> D-Man-alpha-(1->2)-D-Man-alpha-(1->2)-D-Man-alpha-(1->3)-[D-Man-alpha-(1->3)-D-Man-alpha-(1->6)]-D-Man-beta-(1->4)-D-GlcNAc-beta-(1->4)-D-GlcNAc-diphosphodolichol + dolichyl phosphate
Function: malfunction (Arabidopsis thaliana ALG3 mutant synthesizes immature oligosaccharides in the ER and accumulates unique N-glycans. Most of the proteins in alg3-T are not modified as high-mannose-type N-glycoproteins)
Localisation: endoplasmic reticulum
Cloning: AtALG3 rescues the temperature-sensitive phenotype, the immature lipid-linked oligosaccharide assembly and the modification of protein N-glycosylation in the Saccharomyces cerevisiae alg3-deficient mutant
Names used: AtALG3

Aebi, M.; Gassenhuber, J.; Domdey, H.; te Heesen, S. Cloning and characterization of the ALG3 gene of Saccharomyces cerevisiae (1996), Glycobiology, 6, 439-444.
Organisms: Saccharomyces cerevisiae
Protein: ALG3 (P38179)
Function: malfunction (the inactivation of the nonessential ALG3 gene results in the accumulation of lipid-linked Man5GlcNAc2 and protein-bound carbohydrates which are completely Endo H resistant)
Localisation: membrane (potential ER-transmembrane protein)
Subunits: x * 52861, calculated from sequence
Molecular weight: 52860 Da (calculated from sequence); 52861 Da (x * 52861, calculated from sequence)
Names used: Alg3

Henquet, M.; Lehle, L.; Schreuder, M.; Rouwendal, G.; Molthoff, J.; Helsper, J.; van der Krol, S.; Bosch, D. Identification of the gene encoding the alpha1,3-mannosyltransferase (ALG3) in Arabidopsis and characterization of downstream N-glycan processing (2008), Plant Cell, 20, 1652-1664.
Organisms: Arabidopsis thaliana
Protein: ALG3 (O82244)
Localisation: endoplasmic reticulum
Names used: AtALG3; Dol-P-Man:Man5GlcNAc2-PP-Dol alpha1,3-mannosyl transferase

Berends, E.; Lehle, L.; Henquet, M.; Hesselink, T.; Woesten, H.A.; Lugones, L.G.; Bosch, D. Identification of alg3 in the mushroom-forming fungus Schizophyllum commune and analysis of the Deltaalg3 knockout mutant (2013), Glycobiology, 23, 147-154.
Organisms: Schizophyllum commune
Protein: D8PWW0
Function: physiological function (inactivation of alg3 gene results in the production of predominantly Man3GlcNAc2 protein-linked N-glycans. No impact on growth nor a developmental phenotype due to the deletion is observed)
Localisation: endoplasmic reticulum (recombinant protein expressed in Saccharomyces cerevisiae)
Variants: gene is able to complement the Saccharomyces cerevisiae DELTAalg3 mutant
Cloning: expression in Saccharomyces cerevisiae
Names used: Alg3

Ohashi, T.; Nakakita, S.; Sumiyoshi, W.; Takegawa, K. Production of heterologous glycoproteins by a glycosylation-defective alg3och1 mutant of Schizosaccharomyces pombe (2010), J. Biotechnol., 150, 348-356.
Organisms: Schizosaccharomyces pombe
Protein: alg3 (Q9Y7I4)
Function: physiological function (deletion of the alg3+ gene in the och1 deletion mutant lacking alpha-1,6mannosyltransferase activity. Analysis of the detailed oligosaccharide structures in alg3och1 double mutant reveals that the N-linked oligosaccharides of Schizosaccharomyces pombe alg3och1 cells mainly consist of two or three alpha-galactose-capped M5B structures. Western blot analysis of recombinant human transferrin in alg3och1 cells suggests that heterologously expressed glycoproteins in this mutant have Endo H-resistant N-linked oligosaccharide structures similar to those of alg3och1 cell-surface glycoproteins)
Names used: Alg3

Bailey, U.M.; Jamaluddin, M.F.; Schulz, B.L. Analysis of congenital disorder of glycosylation-Id in a yeast model system shows diverse site-specific under-glycosylation of glycoproteins (2012), J. Proteome Res., 11, 5376-5383.
Organisms: Saccharomyces cerevisiae
Function: physiological function (an the alg3 knockout strain displays decreased site-specific N-glycosylation occupancy preferentially at Asn-Xaa-Ser sequences located in secondary structural elements. Glycosylation sites are not uniformly affected in DELTAalg3 cells, with the subset of sites with lower affinity for oligosaccharyltransferase most strongly affected. 13 specific glycosylation sites are found which are underglycosylated in the DELTAalg3 strain compared to wild type cells. The features of these glycosylation sites suggest that they are the subset of normally modified sites that are more difficult for oligosaccharyltransferase to glycosylate. Under-glycosylated sites in the DELTAalg3 strain are likely to be present in secondary structural elements such as helices or sheets, whereas efficiently glycosylated sites are more likely present in flexible loops)

De Pourcq, K.; Tiels, P.; Van Hecke, A.; Geysens, S.; Vervecken, W.; Callewaert, N. Engineering Yarrowia lipolytica to produce glycoproteins homogeneously modified with the universal Man3GlcNAc2 N-glycan core (2012), PLoS ONE, 7, e39976.
Organisms: Yarrowia lipolytica
Application: synthesis genetic engineering of N-glycan biosynthesis in Yarrowia lipolytica so that it produces Man(3)GlcNAc(2) structures on its glycoproteins. Disruption of the ALG3 gene, EC 2.4.1.258, results in modification of proteins mainly with Man(5)GlcNAc(2) and GlcMan(5)GlcNAc(2) glycans, and to a lesser extent with Glc(2)Man(5)GlcNAc(2) glycans. To avoid underoccupancy of glycosylation sites, Alg6, EC 2.4.1.267, is concomitantly overexpressed. Overexpression of the heterodimeric Aspergillus niger glucosidase II results in removal the terminal glucose residues. Overexpression of an alpha-1,2-mannosidase leads to Man(3)GlcNAc(2) structures, which are substrates for the synthesis of complex-type glycans. The final Yarrowia lipolytica strain produces proteins glycosylated with the trimannosyl core N-glycan (Man(3)GlcNAc(2)), which is the common core of all complex-type N-glycans Yarrowia lipolytica

Riess, S.; Reddihough, D.S.; Howell, K.B.; Dagia, C.; Jaeken, J.; Matthijs, G.; Yaplito-Lee, J. ALG3-CDG (CDG-Id): clinical, biochemical and molecular findings in two siblings (2013), Mol. Genet. Metab., 110, 170-175.
Organisms: Homo sapiens
Application: medicine (two Vietnamese siblings with confirmed ALG3-Congenital disorders of glycosylation, 15 and 21 years old, show clinical features with previously reported patients including facial dysmorphism, severe psychomotor retardation, microcephaly, seizures, and gastrointestinal symptoms. Both patients show mutations c.206T > C (p.169 T) and c.626T > C (p.M209T))

Chen, X.L.; Shi, T.; Yang, J.; Shi, W.; Gao, X.; Chen, D.; Xu, X.; Xu, J.R.; Talbot, N.J.; Peng, Y.L. N-glycosylation of effector proteins by an alpha-1,3-mannosyltransferase is required for the rice blast fungus to evade host innate immunity (2014), Plant Cell, 26, 1360-1376.
Organisms: Pyricularia oryzae
Protein: ALG3 (M1RXP4)
Substrates and products: dolichyl beta-D-mannosyl phosphate + D-Man-alpha-(1->2)-D-Man-alpha-(1->2)-D-Man-alpha-(1->3)-[D-Man-alpha-(1->6)]-D-Man-beta-(1->4)-D-GlcNAc-beta-(1->4)-D-GlcNAc-diphosphodolichol -> D-Man-alpha-(1->2)-D-Man-alpha-(1->2)-D-Man-alpha-(1->3)-[D-Man-alpha-(1->3)-D-Man-alpha-(1->6)]-D-Man-beta-(1->4)-D-GlcNAc-beta-(1->4)-D-GlcNAc-diphosphodolichol + dolichyl phosphate; Alg3-mediated N-glycosylation of the effector, Secreted LysM Protein1 (Slp1), is essential for its activity. Slp1 has three N-glycosylation sites and simultaneous Alg3-mediated N-glycosylation of each site is required to maintain protein stability and the chitin binding activity of Slp1
Function: physiological function (deletion of Alg3 results in the arrest of secondary infection hyphae and a significant reduction in virulence. Alg3 deletion mutants induce massive production of reactive oxygen species in host cells. Alg3-mediated N-glycosylation of the effector, Secreted LysM Protein1 (Slp1), is essential for its activity. Alg3 deletion mutants accumulate reactive oxygen species in a similar manner to Slp1 deletion mutants, which is a key factor responsible for arresting infection hyphae of the mutants)

Himmelreich, N.; Dimitrov, B.; Geiger, V.; Zielonka, M.; Hutter, A.-M.; Beedgen, L.; Hüllen, A.; Breuer, M.; Peters, V.; Thiemann, K.-C.; Hoffmann, G. F.; Sinning, I.; Dupre, T.; Vuillaumier-Barrot, S.; Barrey, C.; Denecke, J.; Kölfen, W.; Düker, G.; Ganschow, R.; Lentze, M.J.; Moore, S.; Seta, N.; Ziegler, A.; Thiel, C. Novel variants and clinical symptoms in four new ALG3-CDG patients, review of the literature, and identification of AAGRP-ALG3 as a novel ALG3 variant with alanine and glycine-rich N-terminus (2019), Hum. Mutat., 40, 938-951 .
Organisms: Homo sapiens
Protein: ALG3 (Q92685)
Source tissue: fibroblast
Application: medicine (identification of an additional open-reading frame of 141 bp (AAGRP) in the coding region of ALG3 in a patient with congenital disorder of glycosylation. Expression of this hybrid protein is significantly increased due to the homozygous variant c.160_196del. Patient shows secondary microcephaly, significantly decreased head control and axial muscular hypotonia associated with increased limb stiffness. Frequent episodes of hyperextension are observed)
Names used: Alg3